Organism: Homo sapiens
EC: 1.8.3.1, 1.7.-.-
Location: Mitochondrion intermembrane space
General function: Involved in heme binding
Domains: Cyt-b5 (PF00173), Mo-co_dimer (PF03404), Oxidored_molyb (PF00174)

## Reactions
reaction R00533 (experimental data)

## Pathways
Sulfite oxidase deficiency (SMP00532); Sulfur metabolism (map00920); Sulfur metabolism (map00920)

## Associated metabolites
Sulfite; Sulfate; Heme; Molybdenum; Oxygen; Water; Hydrogen peroxide

## Gene Ontology
Biological process: cellular nitrogen compound metabolic process; response to nutrient; sulfur amino acid catabolic process; sulfide oxidation, using sulfide:quinone oxidoreductase
Cellular component: mitochondrial intermembrane space; cytosol; mitochondrial matrix
Function: ion binding; cation binding; metal ion binding; binding; catalytic activity; transition metal ion binding; oxidoreductase activity; electron carrier activity; iron ion binding; heme binding; molybdenum ion binding
Molecular function: electron carrier activity; molybdopterin cofactor binding; heme binding; molybdenum ion binding; sulfite oxidase activity
Process: metabolic process; oxidation reduction

## References
PMID 15489334, PMID 7599189, PMID 12832761, PMID 9428520, PMID 9600976, PMID 10519592, PMID 12112661, PMID 12368985

Protein: Sulfite oxidase, mitochondrial (gene SUOX, UniProt P51687, HMDBP01057, locus 12q13.2)